Drug: Mivacurium chloride (USAN/INN)
KEGG drug D00763
Also called: Mivacron (TN)

Properties:
* Formula: C58H80N2O14. 2Cl
* Exact mass: 1098.4987
* Mol weight: 1100.16

Efficacy:
* Neuromuscular blocking agent

Pathways of the targets:
* Neuroactive ligand-receptor interaction (hsa04080)

Class:
* Musculo-skeletal system agent
* DG02029  Muscle relaxant
* DG01696  Peripherally-acting muscle relaxant
* DG03117  Nondepolarizing neuromuscular blocking agent
* DG01742  Quaternary ammonium compound type muscle relaxant

Classification:
* Anatomical Therapeutic Chemical (ATC) classification > M MUSCULO-SKELETAL SYSTEM > M03 MUSCLE RELAXANTS > M03A MUSCLE RELAXANTS, PERIPHERALLY ACTING AGENTS > M03AC Other quaternary ammonium compounds > M03AC10 Mivacurium chloride
* Drug groups > Musculo-skeletal system agent > DG02029  Muscle relaxant > DG01696  Peripherally-acting muscle relaxant > DG03117  Nondepolarizing neuromuscular blocking agent
* Drug groups > Musculo-skeletal system agent > DG01742  Quaternary ammonium compound type muscle relaxant
* Target-based classification of drugs > Ion channels > Ligand-gated ion channels > Acetylcholine (nicotinic) > CHRN (neuronal type)

Comment:
* ATC code: M03AC10

Cross-references:
* CAS: 106861-44-3
* PubChem: 7847828
* ChEBI: 6959
* LigandBox: D00763
* J-GLOBAL: J285.281K
